Regulon: ACE2 regulon (part 1 of 2)
Species: Candida albicans SC5314
Database: YEASTRACT+
Systematic name: CR_07440W_A
Product: DNA-binding transcription factor
Targets: 3560 genes: 362 with DNA binding evidence, 3412 with expression evidence, 214 with both
Sign: positive means that the factor raises the gene's expression

Chip-on-chip (direct evidence; PMID 19528234). Strain SC5314. Condition: Hyphal growth. Genes bound (3):
CHT3, DSE1, SCW11

Chip-on-chip (direct evidence; PMID 22103005). Strain SC5314. Condition: Yeast growth. Genes bound (6):
ACT1, ADH1, CHT3, ENO1, HGT6, RGD3

Chip-on-chip (direct evidence; PMID 22103005). Strain SC5314. Condition: Hyphal growth. Genes bound (4):
CHT3, ENO1, HGT6, RGD3

RT-PCR - wt vs mutant promoter sequence (direct evidence; PMID 27589033). Strain SC5314. Condition: SCAA medium growth, 30.C. Genes positively regulated (1):
PMT4

Chip-on-chip (direct evidence; PMID 26274602). Strain SC5314. Condition: Normoxia. Genes bound (355):
AAF1, ACT1, ADH1, AGE2, AHP2, ALG11, ALG2, ALG6, ALS2, ALS7, APG7, ARO10, ARP8, BCR1, BEM2, BFR1, BPH1, BRG1, BUD2, BUD5, C1_00540C_A, C1_00580W_A, C1_01490W_A, C1_01530C_A, C1_01540W_A,
C1_02320C_A, C1_03430W_A, C1_04090C_A, C1_05610W_A, C1_05950C_A, C1_06190C_A, RTT102, C1_07440W_A, C1_08520C_A, C1_08530W_A, C1_10320W_A, C1_11760C_A, C1_11860W_A, C1_11970C_A, C1_12610W_A, MMS2, C1_12660W_A, C1_12670C_A, C1_12680W_A, C1_12690C_A, C1_12700W_A, C1_12720C_A, C1_12800W_A, RIB7, C1_12870C_A,
C1_12880C_A, C1_12900W_A, C1_13010W_A, C1_13030C_A, C1_13100W_A, C1_13250W_A, C1_13280C_A, C1_13290W_A, C1_13430C_A, C1_13690C_A, ATG12, C2_00410C_A, C2_00420W_A, C2_00700W_A, C2_00940W_A, C2_01680C_A, C2_01690W_A, C2_01820C_A, ZRT3, C2_02650C_A, C2_02660W_A, C2_02750C_A, C2_02930C_A, BNA31, C2_04400W_A,
C2_04570W_A, C2_04620W_A, C2_04830W_A, C2_05800C_A, SKY2, C2_06850W_A, C2_07610C_A, C2_07620W_A, C2_08030W_A, C2_08320C_A, C2_08350C_A, C2_08700C_A, C2_08850C_A, FPK1, C2_09000C_A, C2_09070C_A, C2_09240C_A, C2_09250W_A, C2_09280C_A, C2_09570C_A, C3_00050C_A, C3_03680W_A, C3_03860W_A, C3_04230W_A, C3_04840C_A,
C3_04970C_A, C3_05080W_A, C3_05510W_A, C3_06520C_A, C3_06530W_A, C3_06550C_A, C3_06560W_A, C4_00690C_A, C4_00730C_A, C4_00740W_A, C4_00750C_A, C4_00840W_A, C4_00920C_A, C4_00940W_A, C4_01220C_A, C4_01300W_A, C4_01420W_A, C4_01720C_A, CAC1, C4_02620C_A, C4_02670W_A, C4_02680C_A, C4_02690W_A, C4_02740W_A, C4_03160C_A,
C4_03170W_A, C4_03810W_A, SAK1, C4_04600C_A, C4_04860W_A, C4_05730W_A, C4_05740C_A, C4_05870C_A, C5_00510W_A, SET5, C5_02010C_A, C5_02310C_A, OPY1, SRG1, C5_03880C_A, C5_03930C_A, OCT1, C6_00490W_A, C6_00890W_A, C6_01550C_A, C6_01560W_A, SLM2, C6_02090C_A, CMI1, C6_02140W_A,
C6_02280W_A, C6_02680W_A, C6_02930W_A, C6_03040C_A, C6_03380W_A, C6_03460W_A, C6_03990C_A, C6_04120C_A, C6_04320C_A, C6_04650W_A, C7_00780W_A, C7_00880C_A, KEX1, MSC3, C7_01100C_A, C7_01490W_A, C7_01740C_A, MCP1, NSL1, C7_01910C_A, C7_01930C_A, C7_01960W_A, C7_02010C_A, C7_02110W_A, C7_02170C_A,
C7_02920W_A, CAS5, CCN1, CDC24, CDC34, CDG1, CHR1, CIS2, CLB4, CR_00010C_A, CR_00310C_A, CR_00710C_A, CR_00890C_A, CR_01410C_A, CR_01420W_A, CR_02270C_A, CR_02510W_A, CR_02630C_A, CR_04120C_A, CR_04140W_A, CR_05200C_A, CR_05210W_A, CR_06030C_A, CR_07640C_A, CR_09530C_A,
CSR1, CST20, CTA2, CTF5, CTF8, CUP9, CWH8, CYP1, CYS4, DBP8, DEF1, DIM1, DPP2, DUO1, EFG1, EGD1, ERV29, FAS1, FCR3, FEN1, FET31, FLO8, FUN31, GAT1, GIG1,
GLC7, GLN1, GOR1, GPI13, GPM2, HEM3, HGT10, HIP1, HMS1, HRT2, IDI1, IFH1, KAR9, KCH1, KEM1, KRE6, LDG3, LHS1, LSC1, MAE1, MED10, MED19, MET1, MET10, MIT1,
MNN22, MPS1, MPT5, MSB1, MSB2, MSN5, MTG2, NAG4, NAM2, NAM7, NOP8, NRM1, NUP84, OSM1, OYE23, PEP3, PEX17, PFK2, PGA23, PGA45, PGA53, PGA62, PHR1, PIM1, PIR1,
PKH3, PMT6, PRP39, PST3, PTP1, PUT3, RAD14, RAD52, RDN18, RDN5, RDN58, RFG1, RMT2, RNH35, RPL14, RPL17B, RPO41, RPS21, RTA2, RTF1, RVB2, RVS162, RXT3, SAP10, SCH9,
SCW4, SEC2, SFL1, SFP1, SHA3, SKN1, SLP2, SLY41, SNF5, SNQ2, SNX4, SOD6, SOH1, SOK1, SOL1, SPA2, SPO1, SPR28, SRR1, SSU1, STB3, STF2, STP4, SUR2, SWI1,
TCC1, TLO1, TLO13, TLO7, TRM1, TRY2, TRY3, TRY5, TYE7, UME6, URK1, VMA11, VPS17, VPS21, VPS24, VPS51, WOR1, WOR2, WOR3, WSC2, WSC4, YBP1, YCP4, YIM1, YPD1,
YTH1, ZCF2, ZCF21, ZCF27, ZDS1

Northern blot - wt vs TF mutant (indirect evidence; PMID 15255906). Strain SC5314. Condition: YPD + 10% FCS at 37oC. Genes positively regulated (3):
CHT3, DSE1, SCW11

Northern blot - wt vs TF mutant (indirect evidence; PMID 15255906). Strain SC5314. Condition: YPD 30.C. Genes positively regulated (3):
CHT3, DSE1, SCW11

Northern blot - wt vs TF mutant (indirect evidence; PMID 16507592). Strain SC5314. Condition: YPD 30.C. Genes positively regulated (3):
CHT3, DSE1, ENG1

Microarray analysis - wt vs TF mutant (indirect evidence; PMID 16998073). Strain SC5314. Condition: Hyphal growth. Genes positively regulated (6):
AMN1, C4_01930C_A, C4_05310W_A, C5_03910C_A, C7_00760C_A, MUQ1

Microarray analysis - wt vs TF mutant (indirect evidence; PMID 16998073). Strain SC5314. Condition: Hyphal growth. Genes negatively regulated (2):
C1_00460W_A, C4_00320C_A

Microarray analysis - wt vs TF mutant (indirect evidence; PMID 16998073). Strain SC5314. Condition: Control. Genes positively regulated (1):
C1_12250C_A

RT-PCR - wt vs TF mutant (indirect evidence; PMID 21375589). Strain SC5314. Condition: 4 uL PMT1 inhibitor (OGT2599). Genes positively regulated (3):
PMT1, PMT2, PMT4

RT-PCR - wt vs TF mutant (indirect evidence; PMID 22496666). Strain SC5314. Condition: YPD 30.C. Genes positively regulated (4):
ALS1, CHT3, EAP1, PIR1

RT-PCR - wt vs TF mutant (indirect evidence; PMID 26274602). Strain SC5314. Condition: 0.2% O2 hypoxia + 6% CO2. Genes positively regulated (1):
BCR1

RT-PCR - wt vs TF mutant (indirect evidence; PMID 26274602). Strain SC5314. Condition: 0.2% O2 hypoxia. Genes positively regulated (1):
EFG1

RT-PCR - wt vs TF mutant (indirect evidence; PMID 27589033). Strain SC5314. Condition: YPD 30.C. Genes negatively regulated (3):
HST7, MSB2, PMT1

RT-PCR - wt vs TF mutant (indirect evidence; PMID 27589033). Strain SC5314. Condition: SCAA medium growth, 30.C. Genes negatively regulated (1):
PMT1

RT-PCR - wt vs TF mutant (indirect evidence; PMID 27589033). Strain SC5314. Condition: SCAA medium growth, 30.C. Genes positively regulated (2):
PMT2, PMT4

RT-PCR - wt vs TF mutant (indirect evidence; PMID 27589033). Strain SC5314. Condition: YPD 30.C. Genes positively regulated (2):
PMT4, ZCF1

RNA-seq - wt vs TF mutant (indirect evidence; PMID 32817109). Strain SN152. Condition: Spider medium, 4h, 37.C. Genes negatively regulated (4):
C1_06470W_A, ECE1, RPL40B, RPS42

RNA-seq - wt vs TF mutant (indirect evidence; PMID 32817109). Strain SN152. Condition: Control, YPD, 30.C. Genes positively regulated (1):
C3_00140W_A

RT-PCR - wt vs TF mutant (indirect evidence; PMID 32817109). Strain SN152. Condition: Spider medium, 4h, 37.C. Genes positively regulated (2):
HWP1, PES1

RT-PCR – WT vs TF mutant (indirect evidence; PMID 33433733). Strain SN250. Condition: YPD. Genes positively regulated (1):
AMN1

RT-PCR - wt vs TF mutant (indirect evidence; PMID 33433733). Strain SN250. Condition: YPD. Genes positively regulated (1):
AMN1

RT-PCR - wt vs TF mutant (indirect evidence; PMID 33433733). Strain SN. Condition: Spider medium growth, 37.C. Genes positively regulated (1):
AMN1

Microarray analysis - WT vs TF Deletion (indirect evidence; PMID 16998073). Strain SC5314. Condition: Strains were cultured overnight in YPD medium, diluted to an A600 of 0.2 in 50 ml of YPD at 30°C and grown for 4 h with shaking. Transcription factor gene deletion. Genes negatively regulated (328):
ABP140, ACB1, ACC1, ACH1, ACO1, ADE4, ARX1, ASF1, ATP18, ATP7, BTS1, BUD16, BUD23, C1_00160C_A, C1_01090C_A, C1_01680C_A, C1_02290C_A, C1_02490C_A, C1_02890C_A, C1_03280W_A, NUE2, C1_03940W_A, C1_04040C_A, C1_04370C_A, C1_04600C_A,
C1_04780C_A, C1_04820C_A, C1_04970W_A, C1_05270C_A, C1_05950C_A, C1_06070W_A, C1_06910C_A, C1_07630W_A, C1_07960W_A, C1_08520C_A, C1_08690W_A, C1_08920W_A, C1_09040C_A, C1_09210C_A, C1_09570W_A, C1_10250C_A, C1_10470W_A, C1_11760C_A, C1_11880W_A, C1_12280C_A, C1_12610W_A, C1_12760W_A, C1_13010W_A, C1_13060C_A, C1_14090W_A,
C1_14160W_A, C2_00620C_A, C2_00700W_A, C2_01030W_A, C2_01740C_A, C2_01860C_A, C2_02120W_A, C2_02270C_A, C2_02280W_A, C2_02310W_A, C2_02540W_A, C2_02630W_A, C2_02710C_A, C2_03450W_A, C2_03560C_A, C2_03950W_A, C2_04790C_A, C2_04820W_A, C2_05160C_A, C2_05300C_A, C2_06890C_A, C2_06950C_A, C2_07000W_A, C2_07030C_A, C2_07190C_A,
C2_07680W_A, C2_07800W_A, C2_08840W_A, C2_09660W_A, C3_00340W_A, C3_00450C_A, C3_00840C_A, C3_01850W_A, PET111, C3_03200C_A, C3_03460C_A, C3_04370C_A, SNU13, C3_05120C_A, C3_05140C_A, C3_05280C_A, C3_06050C_A, C3_06540C_A, C3_06760W_A, C3_07390C_A, C3_07550C_A, C4_00660W_A, C4_00810C_A, C4_00820W_A, C4_00880W_A,
C4_01090C_A, C4_01140C_A, C4_01290W_A, C4_01430C_A, C4_01500W_A, SLX4, C4_02770C_A, C4_03410W_A, C4_03750C_A, C4_03780C_A, C4_04130W_A, C4_04160W_A, C4_04820C_A, PIS1, C4_05650W_A, C4_06430C_A, C4_06470W_A, SEM1, C4_07140W_A, C4_07150W_A, C5_00030W_A, C5_00130C_A, C5_00320W_A, C5_00350C_A, C5_00820W_A,
C5_01050C_A, C5_01070C_A, PPR4, C5_01710C_A, BUD32, C5_02590C_A, C5_02990W_A, C5_03290C_A, C5_03410C_A, C5_03850W_A, C5_04530W_A, C5_04620C_A, C5_04990W_A, C5_05140W_A, C5_05250C_A, OCT1, C6_00550W_A, C6_00920W_A, C6_02230W_A, C6_02370C_A, C6_02380W_A, C6_02420W_A, C6_02480W_A, C6_02740W_A, C6_02980C_A,
C6_03730C_A, C6_04180W_A, C7_01020C_A, C7_01210C_A, C7_01350C_A, C7_01440W_A, C7_01600W_A, C7_01660C_A, C7_02120C_A, C7_02420C_A, DOA10, C7_03000C_A, C7_03270W_A, C7_03400C_A, C7_03990C_A, C7_04140C_A, C7_04200C_A, CAR1, CHO2, CHR1, CIT1, COQ4, COQ5, COX11, COX17,
COX19, CR_00290W_A, CR_00430C_A, CR_00490W_A, CR_01100C_A, CR_01370C_A, CR_02420W_A, CR_02700W_A, MRP21, CR_03080C_A, CR_03400W_A, CR_03600C_A, CR_03660C_A, CR_03870W_A, CR_04140W_A, CR_04160C_A, CR_04170W_A, CR_04580W_A, CR_04650W_A, CR_04920W_A, CR_05160C_A, CR_06530W_A, CR_07020W_A, CR_07320C_A, CR_07670W_A,
CR_07760W_A, CR_08400C_A, CR_08900C_A, CR_09110C_A, CR_10380C_A, CWH8, CYB5, CYC1, CYT2, DDR48, DIM1, DPS1-1, ECM331, ENP2, ERG10, ERG2, ERG24, ERG28, ERG9, FAA4, FAD3, FAS1, FAS2, FGR39, FMA1,
FUM11, HAP42, HCH1, HGH1, HGT10, HMT1, HPT1, HSK3, IDP2, IFM1, IMG2, IMH3, IMP2, KGD1, LAS1, LHP1, MAM33, MDL2, MEU1, MGE1, MIA40, MIR1, MNN11, C5_01700W_A, MRP17,
MRP2, MRP7, MRPL10, MRPL19, MRPL27, MRPL3, MRPL37, MRPL40, MRPL8, MRPS9, MSF1, MSM1, MSS51, MTO1, NAM2, NCE103, NEP1, NHP2, NMD3, NOG2, NOP1, PAM16, PAM17, PES1, PET127,
PGA45, PIM1, POP3, POR1, PRE10, PRE9, PRS, PRS1, PUS7, PUT2, PWP1, RHD2, RIM2, RMT2, RPA12, RPC19, RPF1, RPN4, RPO41, RRP42, SDH4, SMD3, SNQ2, SOF1, SSC1,
SUV3, SVF1, TIF5, TIM10, TIM17, TIM44, TIM50, TIM54, TIM8, TIM9, TOM20, TOM22, TOM40, TOM6, TOM7, TOM70, TUF1, URA3, UTP21, UTP22, UTP4, UTP5, YAH1, YHB5, YHM1,
YML6, YNK1, ZCF2

Microarray analysis - WT vs TF Deletion (indirect evidence; PMID 16998073). Strain SC5314. Condition: Strains were cultured overnight in YPD medium, diluted to an A600 of 0.2 in 50 ml of YPD supplemented with 10% fetal calf serum at 37°C, and grown for 4 h with shaking. Transcription factor gene deletion. Genes negatively regulated (165):
ABP140, ACO1, AGP2, ALO1, ARX1, ATP1, ATP2, ATP4, ATP5, ATP7, BUD22, BUD23, C1_00160C_A, C1_00450C_A, C1_01010W_A, C1_02650W_A, C1_03280W_A, C1_04040C_A, C1_04370C_A, C1_04600C_A, C1_05210C_A, C1_05270C_A, C1_05360C_A, C1_07640C_A, C1_07980C_A,
NUO4, C1_08520C_A, C1_08920W_A, C1_10970W_A, C1_11880W_A, C1_13060C_A, C1_13750C_A, C2_00400C_A, C2_00700W_A, C2_03560C_A, C2_03950W_A, C2_05300C_A, C2_07190C_A, C2_07550W_A, C2_07680W_A, C2_08180C_A, C2_08650W_A, C2_09510C_A, C3_01610W_A, C3_01850W_A, C3_03270W_A, C3_06050C_A, C3_06110C_A, C3_06760W_A, C3_07390C_A,
C4_00330C_A, C4_01140C_A, C4_02820W_A, C4_02850W_A, C4_03320W_A, C4_03410W_A, C4_04720W_A, C4_05650W_A, C4_06790W_A, C4_07140W_A, C5_00030W_A, C5_00820W_A, C5_02990W_A, C5_03800W_A, COR1, C6_00920W_A, C6_01590W_A, CMI1, C6_02380W_A, C6_03210C_A, C7_01020C_A, C7_01600W_A, C7_02420C_A, C7_02430C_A, C7_02460C_A,
C7_03270W_A, CHO2, CIT1, CPR6, CR_01370C_A, CR_01780W_A, CR_03160W_A, CR_03530W_A, CR_04110W_A, CR_04170W_A, CR_04240C_A, CR_04580W_A, CR_06500C_A, CR_07080W_A, CR_10140W_A, CYT1, DAG7, DBP2, DPS1-1, ENA2, ENA21, ENP1, FBP1, FESUR1, FRE7,
FUM11, FUM12, GAL7, GUT1, IDH1, IDH2, IDP2, KGD1, KRR1, LAC1, LPI9, LSC1, MCR1, MEU1, MNN12, MRP17, MRP2, MRPL40, MSF1, NDE1, NEP1, NMD3, NOG1, NOP1, NOP13,
NOP15, NOP4, NOP5, NSA1, PCK1, PDA1, PES1, PET9, PGA54, PHO84, PRN4, PRS1, PTC8, QCR2, REG1, RHD3, RIO2, RIP1, RPC19, RPM2, RPO41, RPS21, RSM22, SHE3, SMF12,
SOU1, SSA2, SSC1, SSZ1, SUI3, TOM40, TRM9, TUF1, UTP18, UTP9, YHB1, YHM1, YML6, YNK1, ZCF1

Microarray analysis - WT vs TF Deletion (indirect evidence; PMID 16998073). Strain SC5314. Condition: Strains were cultured overnight in YPD medium, diluted to an A600 of 0.2 in 50 ml of YPD at 30°C and grown for 4 h with shaking. Transcription factor gene deletion. Genes positively regulated (295):
ACE2, ADH1, ADH2, AHP1, ALG7, ALS4, APE3, ARA1, ARC15, ARG3, ARO3, ARO8, ARP3, ASH1, ASR2, ATF1, ATO9, AYR2, BUB3, C1_00210C_A, C1_00270W_A, C1_00310W_A, C1_00530C_A, C1_01360C_A, C1_01630W_A,
C1_01840C_A, C1_01890C_A, C1_01930W_A, C1_02210W_A, TCB3, SIP3, C1_03720C_A, C1_03750W_A, C1_04200C_A, C1_05120W_A, C1_05670W_A, C1_06350W_A, C1_06660W_A, C1_07220W_A, C1_09610W_A, C1_10360C_A, GPC1, C1_11200W_A, C1_11850W_A, CWP419, C1_13810W_A, C1_14060W_A, C1_14190C_A, C1_14250C_A, C1_14320C_A,
C2_00540W_A, C2_02390W_A, C2_03140C_A, C2_03760C_A, C2_03780C_A, C2_03900C_A, C2_07140W_A, C2_07270W_A, C2_07390C_A, C2_07440C_A, C2_07630C_A, C2_07640W_A, C2_09710C_A, C2_09820W_A, EIS1, C3_03380W_A, C3_03410C_A, C3_03680W_A, C3_04410C_A, C3_05450C_A, C3_06140W_A, C3_06270C_A, C3_06860C_A, C3_06920W_A, C3_07490W_A,
C3_07670W_A, C4_00260W_A, C4_00420C_A, C4_00680W_A, C4_01020C_A, C4_02620C_A, C4_03050C_A, C4_03200C_A, C4_03600C_A, C4_05590W_A, SEG1, C4_05900C_A, C5_01960C_A, C5_03140C_A, C5_03510C_A, C5_04050W_A, C6_00290W_A, AIP5, C6_02560W_A, C6_03320W_A, C7_00190W_A, C7_00350C_A, C7_00790W_A, C7_00880C_A, MSC3,
C7_01650W_A, C7_03030W_A, C7_03200C_A, C7_04210C_A, CAF16, CAN2, CAP4, CBP1, CDR4, CHT3, CIRT4B, CMK1, COX3A, CPY1, CRH11, CR_00350W_A, CR_02060W_A, CR_03020C_A, CR_03180W_A, CR_03310C_A, CR_03320C_A, CR_05750W_A, CR_05770W_A, CR_06820W_A, CR_06870C_A,
CR_07190W_A, CR_07230W_A, CR_07340C_A, CR_07350W_A, CR_07460C_A, CR_08450C_A, CR_08710W_A, CR_09140C_A, CR_09530C_A, CSP37, CTP1, CUP5, DAK2, DEF1, DLD2, DQD1, DSE1, EBP1, ECM17, ECM22, ECM33, ECM4, ENG1, ENO1, FBA1,
FET34, FGR32, FGR41, FMP27, FRE7, FTR1, GAP1, GDS1, GIT3, GLC3, GLK4, GLN1, GOR1, GPD2, GPH1, GPM1, GPX3, GRE2, GRX1, GST2, GSY1, GUT2, HAL22, HBR2, HGT6,
HGT8, HIS1, HIS4, HIS5, HIS7, HOM2, HSP12, HSP21, HSP31, HSP70, HXK2, HYR3, IFE1, IFE2, IFR2, IHD1, ILV1, IML2, ISC1, ISN1, LAP4, LEU4, LEU42, LPD1, LSP1,
LYS1, LYS2, LYS4, MAE1, MBP1, MDG1, MET15, MIH1, MNL1, MNN21, MNN22, MNR2, MNT1, MOH1, MSN4, NAT4, NCR1, NHX1, NIT3, NPR1, NTH1, OFD1, OPT2, OPT3, ORF298,
OYE23, PCL5, PEP1, PFK2, PFK26, PGA26, PGA38, PGA4, PGA48, PGA62, PGI1, PGK1, PHO113, PIR1, PKH3, PMT2, PMT4, PMT6, POS5, PRB1, PRC3, PRD1, RBE1, RBT5, RCA1,
RCK2, RHD1, RHD3, RIB1, RME1, RNR21, RNR22, ROB1, ROM2, RTS1, SCW11, SIT1, SLA1, KER1, SMI1, SNF4, SNG3, SRD1, SRO77, STP1, STT4, TDH3, TFS1, TOS1, TPI1,
TPK2, TPO3, TPS2, TPS3, TRP2, TRP4, TRR1, TUS1, UCF1, UGA1, UGP1, ULP2, VPS35, VPS70, VTC4, XYL2, YCS4, YPS7, YWP1, ZRT2

Microarray analysis - WT vs TF Deletion (indirect evidence; PMID 16998073). Strain SC5314. Condition: Strains were cultured overnight in YPD medium, diluted to an A600 of 0.2 in 50 ml of YPD supplemented with 10% fetal calf serum at 37°C, and grown for 4 h with shaking. Transcription factor gene deletion. Genes positively regulated (163):
ADH2, AGO1, AHP1, AMS1, APE3, ARC15, ARE2, ATO2, AYR2, BMT4, C1_00420W_A, ATG18, ORC6, C1_01360C_A, C1_02970W_A, C1_03490W_A, C1_03750W_A, C1_05540C_A, C1_05950C_A, C1_09060C_A, C1_10420C_A, C1_10560C_A, C1_11270W_A, C1_11940C_A, CWP419,
C1_13190W_A, C1_13810W_A, C1_14470W_A, C2_00770W_A, C2_02390W_A, C2_02660W_A, HSH49, C2_07630C_A, C2_08390W_A, C3_01540W_A, C3_06420C_A, C3_06490W_A, EVP1, C4_01800W_A, C4_01970W_A, C4_05970W_A, C4_07040W_A, C5_01070C_A, C5_01200W_A, BUD32, C6_02980C_A, C6_03320W_A, CCZ1, C7_00190W_A, C7_01150W_A,
C7_03580C_A, CAN3, CHS1, CHT3, COQ6, CRH11, CRP1, CR_00290W_A, GPI15, CR_03960C_A, CR_07140C_A, CR_07340C_A, CR_07350W_A, CR_07460C_A, CR_07480W_A, CR_09010C_A, CYS3, DAK2, DAP1, DCG1, DES1, DOG1, DPM3, EBP1, ECM17,
ECM3, ENO1, ERG1, ERG11, ERG251, ERG5, FBA1, FCY2, FGR41, FMP27, FRP1, GAP6, GPD1, GPM1, GPX2, GPX3, GRE2, GRX1, GST2, GSY1, GYP1, HAL22, HEM1, HEM14, HGT6,
HIP1, HIS4, HSP21, HSP31, HSP70, HXK2, LAP41, LYS12, LYS5, MET10, MET14, MET15, MET2, MET3, MNL1, MRV2, MUM2, MUP1, NCE4, OSM1, OYE23, PFK1, PGA10, PGA38, PGA45,
PGA48, PGA56, PGA7, PGI1, PGK1, PHO113, PHO114, PHO89, PIR1, PLB4.5, PLD1, POS5, PRD1, PRX1, PSA2, PYC2, RBR3, RBT5, RIB4, RNR21, SAC6, SAM4, SBP1, SCS7, SET3,
SLD1, SNF5, SNZ1, SOD5, SPT5, SRR1, STP4, SUL2, SUN41, SUR2, TDH3, TPS3, XOG1

Microarray analysis - WT vs TF Deletion (indirect evidence; PMID 22359502). Strain DAY185. Condition: Grown from overnight YPD cultures and inoculated into 50 ml Spider medium at OD 0.2 for 8 hours at 37°C with 220-rpm agitation. Transcription factor gene deletion. Genes positively regulated (54):
ACE2, ALS3, ALS4, ARO8, ASH1, C1_05160C_A, C1_08610C_A, C1_11850W_A, CWP419, C3_07350W_A, C4_01710C_A, C5_00040C_A, C6_03370W_A, CHT2, CHT3, CIT1, CRH11, GPI15, CSA1, ECE1, ECM33, ENG1, ERG6, FBP1, FGR41,
GAL1, HSP104, HSP70, HSP90, IFE2, KGD1, MAE1, PCK1, PES1, PFK2, PGA14, PGA38, PGA48, PGA53, PGA56, PGA7, PIR1, PLB3, PMT4, RBT5, RHD3, SCW11, SMF3, SOD5, SOD6,
STF2, TRR1, TRX1, UME6

Microarray analysis - WT vs TF Deletion (indirect evidence; PMID 22359502). Strain DAY185. Condition: Grown from overnight YPD cultures and inoculated into 50 ml Spider medium at OD 0.2 for 8 hours at 37°C with 220-rpm agitation. Transcription factor gene deletion. Genes negatively regulated (35):
ZRT3, C4_00860C_A, C4_04250W_A, CDR1, CDR2, CHS1, CPH1, CSH1, CSR1, DAK2, DDR48, ECM331, ERG11, ERG3, FAV2, GCA1, GIN4, GSC1, IFD6, PBR1, PDR16, PGA13, PGA33, PGA34, PGA54,
PGA58, PGA62, PHR2, PRA1, RBR1, RNR22, SAP4, YHB1, ZRT101, ZRT2

RNA-seq analysis - WT vs TF Deletion (indirect evidence; PMID 32817109). Strain SC5314. Condition: Induced to form hyphae with Spider medium for 4h at 37 ºC. Transcription factor gene deletion. Genes negatively regulated (1005):
AAF1, AAH1, AAP1, ABP140, ACP1, ADE13, ADE2, ADE4, ADE5,7, ADE6, ADE8, VIP1, AGP3, AKR1, ALA1, ALO1, ALR1, ALS1, ALS3, ALS5, AMO1, APT1, ARG3, ARO4, ARX1,
ASM3, ASN1, ATG9, ATP19, ATP20, BAS1, BFA1, BLM3, BMS1, BUB2, BUD21, BUD22, BUD23, C1_00160C_A, C1_00200C_A, C1_00460W_A, C1_00830W_A, C1_01090C_A, C1_01160C_A, C1_01210W_A, C1_01510W_A, C1_01530C_A, C1_01620C_A, C1_01860W_A, C1_01910W_A,
C1_02030C_A, C1_02090C_A, C1_02330C_A, C1_02450C_A, C1_02890C_A, C1_03140W_A, C1_03790C_A, C1_03830C_A, C1_03840W_A, CIS308, C1_03990W_A, C1_04040C_A, C1_04120C_A, C1_04620W_A, NEO1, C1_04640W_A, C1_04710C_A, C1_04790W_A, C1_04820C_A, C1_05010C_A, C1_05230W_A, C1_05330C_A, C1_05360C_A, C1_05380C_A, C1_05400C_A,
C1_05630C_A, C1_05650W_A, C1_05790W_A, C1_05980W_A, C1_06380C_A, C1_06390W_A, C1_06480C_A, C1_06510C_A, C1_06540C_A, C1_06760C_A, C1_06800W_A, C1_06830W_A, C1_06910C_A, C1_07060C_A, C1_07390W_A, C1_07510W_A, C1_07630W_A, C1_07660W_A, C1_07790C_A, C1_07950C_A, C1_07960W_A, C1_08080C_A, C1_08710W_A, C1_08960W_A, C1_08970W_A,
C1_09040C_A, MNN47, C1_09330W_A, C1_09350W_A, C1_09390W_A, C1_09430W_A, C1_09500W_A, C1_09620C_A, C1_09710C_A, C1_09840C_A, HNV1, C1_10130W_A, C1_10190W_A, C1_10620W_A, C1_10880W_A, C1_10920W_A, C1_10950C_A, C1_10960W_A, C1_10970W_A, C1_10980W_A, C1_11000C_A, C1_11150W_A, C1_11160C_A, C1_11260C_A, C1_11410C_A,
C1_11790W_A, POM1, C1_12350W_A, C1_12570C_A, C1_12680W_A, C1_12690C_A, C1_12750C_A, C1_12760W_A, C1_12820C_A, C1_12950W_A, C1_12990W_A, C1_13000W_A, C1_13040C_A, C1_13100W_A, C1_13370W_A, C1_13490C_A, C1_13720W_A, C1_14080W_A, LSM5, HMA1, C2_00290W_A, C2_00410C_A, C2_00690W_A, C2_00700W_A, C2_00790C_A,
C2_00860C_A, C2_01050W_A, C2_01060C_A, C2_01070W_A, C2_01160W_A, C2_01240C_A, C2_01860C_A, C2_02080W_A, C2_02110C_A, C2_02120W_A, C2_02170W_A, C2_02530W_A, C2_02540W_A, C2_02630W_A, C2_02710C_A, ECS3, C2_02820C_A, C2_02920W_A, C2_02960C_A, C2_03130W_A, C2_03450W_A, C2_03560C_A, C2_03700W_A, SMX2, C2_03910C_A,
C2_04080W_A, C2_04120C_A, TIF33, C2_04380C_A, C2_04570W_A, C2_04700C_A, C2_04960C_A, C2_05020W_A, C2_05040C_A, C2_05080C_A, C2_05160C_A, C2_05410W_A, C2_05420C_A, C2_05510C_A, C2_05520W_A, C2_05590C_A, C2_05600W_A, C2_05710C_A, C2_05750W_A, C2_05840W_A, C2_05960C_A, C2_06400C_A, C2_06410W_A, C2_06430C_A, C2_06440C_A,
C2_06480W_A, C2_06850W_A, C2_06920C_A, C2_06930C_A, C2_06990W_A, C2_07000W_A, C2_07040W_A, C2_07110C_A, C2_07180W_A, C2_07280W_A, C2_07360W_A, C2_07800W_A, C2_07910C_A, C2_07920W_A, C2_08180C_A, C2_08200W_A, C2_08530C_A, C2_08840W_A, FPK1, RPN12, C2_09160W_A, C2_09290W_A, C2_09480W_A, C2_09500W_A, C2_09660W_A,
C2_09830C_A, C2_10730W_A, C2_10740C_A, ORC2, C2_10800W_A, C2_10810W_A, C3_00300W_A, C3_00310C_A, C3_00410C_A, C3_00420W_A, C3_00510W_A, C3_00640W_A, C3_00660W_A, C3_00830C_A, C3_00840C_A, C3_01060W_A, C3_01150C_A, C3_01310W_A, C3_01430W_A, C3_01560W_A, C3_02020W_A, C3_02040C_A, C3_02350W_A, YSY6, C3_02710W_A,
C3_02790W_A, C3_03070W_A, C3_03110W_A, C3_03330C_A, C3_03690W_A, C3_03860W_A, C3_04150W_A, C3_04170W_A, C3_04190W_A, C3_04330C_A, C3_04370C_A, SNU13, C3_04720C_A, C3_04740C_A, C3_04750W_A, C3_04790W_A, C3_04800C_A, C3_05140C_A, C3_05160C_A, C3_05540C_A, C3_05550C_A, C3_05860C_A, C3_06160C_A, C3_06370C_A, C3_06390W_A,
C3_06530W_A, C3_06610W_A, C3_06680C_A, C3_06760W_A, IML3, C3_06950W_A, C3_07130W_A, C3_07240W_A, C3_07400W_A, C3_07580W_A, C3_07600W_A, C3_07630C_A, C3_07670W_A, C3_07690C_A, C4_00230W_A, C4_00290C_A, C4_00490W_A, C4_00610W_A, C4_00690C_A, C4_00730C_A, C4_00750C_A, C4_00860C_A, C4_00880W_A, C4_01090C_A, C4_01130C_A,
C4_01500W_A, C4_01580C_A, C4_01590C_A, C4_01600C_A, C4_01610C_A, C4_01620C_A, TAP42, C4_01730C_A, C4_01990W_A, C4_02090C_A, PRE7, C4_02700W_A, C4_02770C_A, C4_02820W_A, C4_02850W_A, C4_02880C_A, MGM1, C4_03040W_A, C4_03140C_A, C4_03150W_A, C4_03700W_A, C4_03720C_A, C4_03730C_A, C4_03740W_A, C4_03750C_A,
C4_03770W_A, C4_03830W_A, C4_04160W_A, C4_04180C_A, C4_04350W_A, C4_04380C_A, C4_04440W_A, C4_04500C_A, C4_04520W_A, C4_04600C_A, C4_04630C_A, C4_04720W_A, C4_04810C_A, C4_04980W_A, C4_05010W_A, C4_05230C_A, C4_05260W_A, C4_05330C_A, C4_05350W_A, C4_05640C_A, C4_05650W_A, C4_05810W_A, C4_05820W_A, C4_05850C_A, C4_05860W_A,
C4_05970W_A, C4_05980C_A, MZT1, C4_06090C_A, C4_06160W_A, C4_06170C_A, C4_06210C_A, SYF1, C4_06690C_A, C4_06710W_A, C4_06790W_A, C4_06850C_A, C4_07060W_A, BRR2, C4_07130W_A, C4_07150W_A, C4_07220C_A, C5_00120W_A, C5_00170W_A, C5_00250C_A, C5_00260W_A, C5_00280C_A, C5_00310C_A, C5_00320W_A, C5_00550C_A,
C5_00850C_A, SET5, C5_01150C_A, C5_01160C_A, C5_01170W_A, C5_01310W_A, C5_01430C_A, C5_01440C_A, C5_01610W_A, C5_01710C_A, C5_01900C_A, C5_02010C_A, C5_02020C_A, C5_02070C_A, C5_02130W_A, C5_02280C_A, C5_02350C_A, C5_02730C_A, C5_02820C_A, SNU66, C5_03430W_A, C5_03450W_A, C5_03630C_A, C5_03640W_A, C5_03700C_A,
C5_03920C_A, C5_04720C_A, C5_04770W_A, C5_04900C_A, C5_04910W_A, C5_04980W_A, C5_04990W_A, C5_05340W_A, RHT1, C6_00380C_A, C6_00520W_A, SME1, C6_00680C_A, C6_00760W_A, C6_01040C_A, C6_01120C_A, C6_01460C_A, C6_01750C_A, C6_01870C_A, C6_01890C_A, C6_01940W_A, C6_02230W_A, C6_02350C_A, C6_02480W_A, C6_02740W_A,
C6_02880W_A, C6_02900C_A, C6_03210C_A, C6_03220W_A, C6_03780C_A, C6_03910C_A, C6_04080W_A, C6_04240W_A, C6_04260C_A, C6_04530C_A, C7_00160C_A, C7_00220W_A, C7_00330C_A, C7_00490C_A, C7_00500W_A, C7_00840C_A, C7_01010W_A, C7_01030C_A, C7_01150W_A, C7_01210C_A, C7_01280C_A, FMP28, C7_01570C_A, C7_01700W_A, C7_02090C_A,
C7_02160W_A, C7_02340C_A, C7_02450W_A, C7_02460C_A, C7_02930C_A, C7_03000C_A, C7_03210W_A, C7_03400C_A, C7_03590C_A, C7_03850W_A, C7_03880C_A, C7_03990C_A, C7_04090C_A, C7_04140C_A, C7_04150W_A, CAK1, CCC2, CCH1, CCT2, CCT3, CCT5, CCT7, CDL1, CEF1, CEF3,
CEM1, CEX1, CFL2, CHR1, CHS2, CHS3, CHS7, CIC1, CKA1, CLG1, CNH1, CNS1, CNT, COI1, COX17, CPA1, CPA2, CPH1, CPR6, CRL1, CR_00010C_A, NGS1, CR_00230W_A, CR_00380W_A, CR_00430C_A,
CR_00460C_A, CR_00490W_A, CR_00670C_A, CAB3, CR_01300W_A, CR_01380W_A, CR_01410C_A, PRP24, CR_01710W_A, CR_01780W_A, BIO4, CR_01950W_A, CR_02030C_A, CR_02420W_A, CR_02550C_A, CR_02590C_A, CR_02610C_A, CR_02700W_A, CR_02890C_A, CR_02970C_A, CR_03120W_A, CR_03200C_A, CR_03330W_A, CR_03350C_A, CR_03360W_A,
CR_03430W_A, CR_03840C_A, CR_03940W_A, CR_04150W_A, CR_04160C_A, CR_04170W_A, CR_04240C_A, CR_04300W_A, CR_04370W_A, CR_04600W_A, CR_04710W_A, CR_04750W_A, BIR1, CR_05130C_A, CR_05140W_A, CR_05160C_A, CR_05200C_A, CR_05330W_A, CR_05470C_A, CR_05550C_A, CR_05800C_A, VPS75, CR_06040W_A, CR_06190C_A, CR_06200C_A,
CR_06210C_A, CR_06220C_A, CR_06230W_A, CR_06530W_A, CR_06550C_A, CR_06630W_A, CR_06840W_A, CR_07030C_A, CR_07080W_A, CR_07170W_A, CR_07200W_A, CR_07250C_A, CR_07310W_A, CR_07480W_A, SMB1, FUN30, DBP6, CR_08440W_A, CR_08500W_A, CR_08940W_A, CR_09240C_A, CR_09640C_A, CR_09800C_A, CR_10230W_A, CR_10260W_A,
CR_10280W_A, CR_10410C_A, CR_10460W_A, CR_10470C_A, CR_10500C_A, CR_10750C_A, SMD1, CSI2, CSR1, CYC3, CYM1, CYS3, CYS4, DAD3, DBP2, DBP3, DBP5, DBP7, DBP8, DCK1, DCR1, DIM1, DIP2, DJP1, DOA4,
DOT4, DPB2, DPM3, DPP3, DRG1, DRS1, DUR1,2, DUR4, EBP1, ECM1, EHT1, EIF4E, ELF1, ELP3, ENA2, ENA21, ENP1, ENP2, ERB1, ERF1, ERO1, EXG2, FAD2, FAD3, FAL1,
FAV1, FCA1, FCY21, FEN12, FET33, FET34, FGR2, FLC1, FLC2, FMT1, FRE10, FRE9, FRP2, FTH2, FUN12, FUR1, FYV5, FZO1, GAR1, GCD1, GCD2, GCN3, GCV2, GCV3, GDA1,
GDE1, GLN1, GLN4, GNA1, GOA1, GPD2, GPX2, GRS1, GRX3, GST1, GUA1, GUK1, GUT2, HAC1, HAP43, HAS1, HBR1, HBR3, HCA4, HCH1, HFL1, HFL2, HGH1, HGT20, HMT1,
HMX1, HOS1, HPT1, HSE1, HSP90, HST2, HWP1, HYR1, IDH1, IFM1, ILS1, IMH3, IMP1, IMP4, INN1, IPK2, IPT1, ISA2, JEM1, JIP5, KAP120, KAR2, KAR4, KRE30, KRE5,
KRE9, KRR1, KRS1, KTI12, LEA1, LEU3, LHP1, LSM6, LTV1, LYS14, LYS21, MAK16, MAK21, MAK5, MAM33, MDN1, MDR1, MEC3, MED19, MEF2, MES1, MEU1, MGM101, MIS12, MLC1,
MNN14, MNN2, MPP10, MRT4, MSI3, MSS116, MSU1, MTLALPHA1, MTO1, NAG1, NAM7, NAN1, NAP1, NAR1, NCB2, NCE103, NCS2, NEP1, NGT1, NHP2, NIP7, NMA111, NMD3, NMD5, NOC2,
NOC4, NOG1, NOG2, NOP1, NOP10, NOP13, NOP14, NOP15, NOP4, NOP5, NOP6, NOP8, NSA1, NSA2, NUP, OFD1, OFI1, OPY2, OYE2, OYE23, OYE32, PDI1, PEL1, PES1, PEX4,
PGA19, PGA34, PGA37, PHO13, PHO89, PHO91, PHR1, PLB3, PMC1, POL2, POL5, POP3, POP4, PPE1, PR26, PRE10, PRE9, PRN1, PRN2, PRN3, PRN4, PRP22, PRP45, PRP5, PRP8,
PRS1, PRS5, PSF3, PSO2, PTC2, PTH2, PUS4, PUS7, PWP1, PWP2, PZF1, RAD14, RAD3, RAD51, RAD59, RAS2, RAT1, RBT1, RCL1, RCN1, REI1, REP1, RFC5, RFX1, RIM101,
RIO2, RIX7, RLP24, RMS1, RMT2, RNA1, RNR3, ROA1, RPA12, RPA135, RPA190, RPA34, RPC10, RPC11, RPC19, RPC31, RPC40, RPC53, RPF1, RPF2, RPL25, RPL27A, RPL35, RPL38, RPL39,
RPL7, RPO26, RPO41, RPP1, RPS10, RPS13, RPS22A, RPS27, RPS27A, RPS28B, RPT2, RRN11, RRP15, RRP42, RRP6, RRP8, RRP9, RRS1, RTA2, SAM35, SAM4, SAP4, SAP5, SAP6, SAP9,
SAS10, SCH9, SCP1, SCR1, SDA1, SEC62, SEC72, SEC9, SEN15, SEN2, SEO1, SER2, SER33, SET6, SFL1, SFT1, SFT2, SGD1, SGE1, SHM1, SIK1, SIM1, SIT1, SKN1, SKO1,
SMC6, SMD2, SNM1, SNQ2, SOF1, SOK1, SPB1, SPB4, SPC19, SPE2, SPE3, SPL1, SRP40, SSF1, SSU72, SSZ1, STE13, STE23, STN1, SUA71, SUI2, SUP35, SUV3, TAZ1, TCP1,
